Pathway figure: Oncogene Overdose: Too Much of a Bad Thing for Oncogene-Addicted Cancer Cells.
Paper: Oncogene Overdose: Too Much of a Bad Thing for Oncogene-Addicted Cancer Cells. Amit Dipak Amin, et al. Biomark Cancer. 2015;7(Suppl 2):25-32. PMC4681422, Figure 1

Caption: Downstream signaling and targeted pathway inhibition for mutant BRAF in melanoma (A) NPM-ALK in ALCL (B).Notes: (A) The dimerization of mutant BRAF in melanoma, activated by RAS, turns on several pro-survival and pro-proliferation pathways driving tumor growth in melanoma, which can be targeted using small molecule inhibitors. (B) The same pathways are activated through dimerization and subsequent trans-autophosphorylation of several ALK-fusion kinases (NPM-ALK shown above).
